Causal activity model. Organism: Saccharomyces cerevisiae S288C.

1. kinesin binding, enabled by BIK1 [direct assay: PMID 35235370]
   occurs in: kinetochore (existence overlaps mitotic metaphase) [PMID 35235370]
   part of: sister chromatid segregation [PMID 35235370]

Gene products: BIK1

Model: enabled by BIK1 Scer